Organism: Homo sapiens

Regulation collected from pathway and interaction resources:
1. AR (Androgen receptor) regulates transcription of [this gene product] [HTRIdb; PMID 20610535]

Intercellular roles and location: intracellular, transmembrane

Target: TMEM45B
Identifier: Q96B21
Protein name: Transmembrane protein 45B